Organism: Shewanella baltica (strain OS155 / ATCC BAA-1091)

Sub-pathway: heme O from protoheme
Step 1 of 1: Protoheme IX farnesyltransferase, gene cyoE (Sbal_0147), UniProt A3CYW8, EC 2.5.1.141
  heme b + (2E,6E)-farnesyl diphosphate + H2O = Fe(II)-heme o + diphosphate [RHEA:28070]
  Location: Cell inner membrane; Multi-pass membrane protein
  Evidence for the pathway: by sequence model

Pathway: heme O biosynthesis (porphyrin-containing compound metabolism) in Shewanella baltica (strain OS155 / ATCC BAA-1091).
